Poly [ADP-ribose] polymerase 11 (gene PARP11, UniProt Q9NR21, HMDBP08868, locus 12p13.3); also called PARP-11, ADP-ribosyltransferase diphtheria toxin-like 11, ARTD11

Organism: Homo sapiens
EC: 2.4.2.-
General function: Involved in NAD+ ADP-ribosyltransferase activity
Domains: PARP (PF00644), WWE (PF02825)

Reactions:
NAD+(ADP-D-ribosyl)(n)-acceptor = Niacinamide + (ADP-D-ribosyl)(n + 1)-acceptor (experimental data)

Associated metabolites:
NAD; Niacinamide

Gene Ontology:
Function: transferase activity, transferring pentosyl groups; nad+ adp-ribosyltransferase activity; transferase activity, transferring glycosyl groups; transferase activity; catalytic activity
Molecular function: NAD+ ADP-ribosyltransferase activity

References:
PMID 14702039, PMID 15489334, PMID 17974005